# Pelizaeus-Merzbacher Disease
Organism: Homo sapiens
Source: DisGeNet, disease

Members (2):
1. LMNB1, PLP1